MNXR149395: acyl-CoA:16-epivellosimine O-acetyltransferase (cyclizing)

Reaction: acetyl-CoA + 16-epivellosimine = vinorine + CoA
Mass and charge balanced.
Compounds:
- acetyl-CoA (MNXM1104266; chebi:57288), C23H34N7O17P3S, charge -4, SMILES CC(=O)SCCNC(=O)CCNC(=O)[C@H](O)C(C)(C)COP(=O)([O-])OP(=O)([O-])OC[C@H]1O[C@@H](N2C=NC3=C2N=CN=C3N)[C@H](O)[C@@H]1OP(=O)([O-])[O-]
- 16-epivellosimine (MNXM732387; chebi:16425), C19H20N2O, charge 0, SMILES C/C=C1/CN2C3CC4=C(NC5=CC=CC=C54)[C@@H]2C[C@@H]1[C@@H]3C=O
- vinorine (MNXM1371436; chebi:16791), C21H22N2O2, charge 0, SMILES C/C=C1/CN2C3C[C@@H]1C1[C@@H](OC(C)=O)[C@@]4(C[C@@H]12)C3=NC1=C4C=CC=C1
- CoA (MNXM727276; chebi:57287), C21H32N7O16P3S, charge -4, SMILES CC(C)(COP(=O)([O-])OP(=O)([O-])OC[C@H]1O[C@@H](N2C=NC3=C2N=CN=C3N)[C@H](O)[C@@H]1OP(=O)([O-])[O-])[C@@H](O)C(=O)NCCC(=O)NCCS
EC numbers: 2.3.1.160 (vinorine synthase)

The same reaction in each source database:
- KEGG R05876 (acyl-CoA:16-epivellosimine O-acetyltransferase (cyclizing)): Acetyl-CoA + 16-Epivellosimine <=> CoA + Vinorine
- Rhea 24016: 16-epivellosimine + acetyl-CoA = vinorine + CoA
